Bordbar2011_TissueSpecific-Hepatocyte_MetabolicNetwork (BioModels MODEL1111070001): Methionine Metabolism
Organism: Homo sapiens
2 reactions and 4 genes.

1. adenosylhomocysteinase
   S-Adenosyl-L-homocysteine + H2O <-> Adenosine + L-Homocysteine  (cytoplasm)
   Genes: NM_000687.1 or NM_006621.3 or NM_015328.1

2. methionine synthase, EC 2.1.1.13
   5-Methyltetrahydrofolate + L-Homocysteine -> H+ + L-Methionine + 5,6,7,8-Tetrahydrofolate  (cytoplasm)
   Genes: NM_000254.1

Genes: NM_000687.1, NM_006621.3, NM_015328.1, NM_000254.1